Candidate Homo sapiens genes, from OCR of the figure and alias matching: MDH2, PCK2, PC, FH, ME2, ME3, ME1, ACAT2, PKLR, PKM, PDHB, DLAT, ACACA, ACACB, LDHD, LDHB, LDHC, ACOT12, ACSS2, ACE, GRHPR, HAGH, HAGHL, ACSS1, ACYP1, ACYP2, ALDH1B1, ALDH3A2, ALDH7A1

Caption: The FunHoP-expanded original pathway of Pyruvate metabolism is showing both up- and downregulated genes, independent of localization. The original picture changes when sorting the genes on localization into mitochondrial versus non-mitochondrial categories, and then splitting the pathway into a mitochondrial version () and a non-mitochondrial version ().
Paper: FunHoP analysis reveals upregulation of mitochondrial genes in prostate cancer. Kjersti Rise, et al. PLoS One. 2022;17(10):e0275621. PMC9595552, F4
Pathway figure: Pyruvate metabolism–original version
